# MocR regulon

Organism: Sinorhizobium meliloti 1021
Source: RegPrecise 3
Regulator type: Transcription factor
Size: 4 genes in 2 operons
Method: comparative genomics reconstruction; positions are relative to the first gene's start codon

Regulated operons:
Operon mocD-mocE-mocF
  Site: ATTGAGAGAATATATCATG at -153 (score 5.6)
  mocD (SM_b20818): putative hydrocarbon oxygenase MocD
  mocE (SMb20819): putative Rieske-like ferredoxin MocE
  mocF (SMb20820): putative ferredoxin reductase protein MocF
Operon mocR
  Site: CATGATATATTCTCTCAAT at -71 (score 5.6)
  mocR (SMb20817): Transcriptional regulator, LacI family

Biological process: Rhizopine catabolism
Effector: rhizopine
Regulator family: LacI
Regulator locus tag: SMb20817
Regulog: MocR - Rhizobiales
